MNXR118038: 11-cis-retinal-[retinal-binding protein]:metarhodopsin retinal transferase

Reaction: a metarhodopsin II + an 11-cis-retinal-[retinal-binding protein] = a rhodopsin + an all-trans-retinal-[retinal-binding protein]
Not balanced or not checked.
Compounds:
- a metarhodopsin II (MNXM12240; metacycM:Metarhodopsins-II), C26H38N2O2*2, charge 0, SMILES [*]N[C@@H](CCCC/N=C/C=C(C)/C=C/C=C(C)/C=C/C1=C(C)CCCC1(C)C)C(=O)O[*]
- an 11-cis-retinal-[retinal-binding protein] (MNXM9675; metacycM:11C-Retinal-RALBPs), C20H28O*, charge 0, SMILES [*]~O=C/C=C(C)/C=C\C=C(C)\C=C\C1=C(C)CCCC1(C)C
- a rhodopsin (MNXM734353; metacycM:Rhodopsins), C26H38N2O2*2, charge 0, SMILES [*]N[C@@H](CCCC/N=C/C=C(C)/C=C\C=C(C)\C=C\C1=C(C)CCCC1(C)C)C(=O)O[*]
- an all-trans-retinal-[retinal-binding protein] (MNXM97206; metacycM:All-trans-retinal-RALBPs), C20H28O*, charge 0, SMILES [*]~O=C/C=C(C)/C=C/C=C(C)/C=C/C1=C(C)CCCC1(C)C

The same reaction in each source database:
- MetaCyc RXN-13351: an 11-cis-retinal-[retinal-binding protein] + a metarhodopsin II => a rhodopsin + an all-trans-retinal-[retinal-binding protein]
- MetaCyc RXN-13352: an 11-cis-retinal-[retinal-binding protein] + a metarhodopsin II => a rhodopsin + an all-trans-retinal-[retinal-binding protein]
- ModelSEED rxn23611 (11-cis-retinal-[retinal-binding protein]:metarhodopsin retinal transferase; RXN-13352.c): 11C-Retinal-RALBPs + Metarhodopsins-II = All-trans-retinal-RALBPs + Rhodopsins
